Compound: Naproxen
KEGG compound C01517

[Properties]
Formula: C14H14O3
Exact mass: 230.0943
Mol weight: 230.26

[Comment]
Same as: D00118

[Cross-references]
CAS: 22204-53-1
PubChem: 4682
PDB-CCD: NPS[PDBj]
NIKKAJI: J9.289D
